Cytoscape network analysis of select lipid pathways in the large intestinal contents when comparing Probiotic + Rice Bran and Probiotic
Rice Bran and Probiotics Alter the Porcine Large Intestine and Serum Metabolomes for Protection against Human Rotavirus Diarrhea. Nora Jean Nealon, et al. Front Microbiol. 2017;8:653. PMC5399067, F3

Cytoscape network analysis of select lipid pathways in the large intestinal contents when comparing Probiotic + Rice Bran and Probiotic. Cytoscape visualization of lipid metabolites in LIC metabolic pathways associated with anti-diarrheal activity across Pro+RB and Pro. For each metabolite, node diameter is proportional to the magnitude of the fold difference in Pro+RB compared to Pro. Node color indicates the direction of a metabolite’s fold difference: red indicates metabolites with a higher scaled abundance in Pro+RB (p < 0.05), blue indicates lower abundance in Pro+RB (p < 0.05), pink indicates trending higher in Pro+RB (0.05 < p < 0.10), and light blue indicates trending lower in Pro+RB (0.05 < p < 0.10). Black nodes indicate metabolites with fold differences that were not significantly altered between treatments. The pathway enrichment score is the number in the circle for each pathway.

Text mining of the figure suggests these Homo sapiens genes: GPI
